Pathway figure: Significant reaction steps involved in the biosynthetic pathway of individual ketocarotenoids from Beta-carotene in transgenic maize transformed with ParacrtW
Paper: Combinatorial genetic transformation generates a library of metabolic phenotypes for the carotenoid pathway in maize. Changfu Zhu, et al. Proc Natl Acad Sci U S A. 2008 Nov 25;105(47):18232-18237. PMC2587607, Fig. 3
Automatic matches of the figure's words to Homo sapiens gene names (unchecked): NKX2-1

Caption: Significant reaction steps involved in the biosynthetic pathway of individual ketocarotenoids from β-carotene in transgenic maize transformed with ParacrtW. The dotted ovals indicate the different substrates competitively modified by CRTW and BCH, leading to the formation of monoketocarotenoids and diketocarotenoids.
